# PESARESI_S7-1_PSA1-1_P1-3_LEAVES__DN

Organism: Arabidopsis thaliana
Source: PlantGSEA

Down-Coregulated Genes in stn7-1, psad1-1, and psae1-3 Leaves (Table 3 PubmedID:19706797)

Flowering plants control energy allocation to their photosystems in response to light quality changes. This includes the phosphorylation and migration of light-harvesting complex II (LHCII) proteins (state transitions or short-term response) as well as long-term alterations in thylakoid composition (long-term response or LTR). Both responses require the thylakoid protein kinase STN7. Here, we show that the signaling pathways triggering state transitions and LTR diverge at, or immediately downstream from, STN7. Both responses require STN7 activity that can be regulated according to the plastoquinone pool redox state. However, LTR signaling does not involve LHCII phosphorylation or any other state transition step. State transitions appear to play a prominent role in flowering plants, and the ability to perform state transitions becomes critical for photosynthesis in Arabidopsis thaliana mutants that are impaired in thylakoid electron transport but retain a functional LTR. Our Data imply that STN7-dependent phosphorylation of an as yet unknown thylakoid protein triggers LTR signaling events, whereby an involvement of the TSP9 protein in the signaling pathway could be excluded. The LTR signaling events then ultimately regulate in chloroplasts the expression of photosynthesis-related genes on the transcript level, whereas expression of nuclear-encoded proteins is regulated at NA levels, as indicated by transcript and protein profiling in LTR mutants

Genes (34):
- COR413IM1 (COLD REGULATED 314 INNER MEMBRANE 1)
- MYB90 (myb domain protein 90)
- NAC036 (NAC domain containing protein 36)
- HSP70 (heat shock protein 70)
- OZF1 (CCCH-type zinc finger family protein)
- AT3G15650 (alpha/beta-Hydrolases superfamily protein)
- AT5G52750 (Heavy metal transport/detoxification superfamily protein)
- PGDH (D-3-phosphoglycerate dehydrogenase)
- DFR (dihydroflavonol 4-reductase)
- AT5G22460 (alpha/beta-Hydrolases superfamily protein)
- AT1G73040 (Mannose-binding lectin superfamily protein)
- AT1G03495 (HXXXD-type acyl-transferase family protein)
- AT4G15620 (Uncharacterized protein family (UPF0497))
- AT2G41410 (Calcium-binding EF-hand family protein)
- JAL23 (jacalin-related lectin 23)
- AT5G52760 (Copper transport protein family)
- APL3 (Glucose-1-phosphate adenylyltransferase family protein)
- GSTF12 (glutathione S-transferase phi 12)
- AT5G11930 (Thioredoxin superfamily protein)
- XBAT34 (uncharacterized protein)
- GolS2 (galactinol synthase 2)
- AT4G19430 (uncharacterized protein)
- PAP1 (production of anthocyanin pigment 1)
- AT1G80130 (Tetratricopeptide repeat (TPR)-like superfamily protein)
- AT4G14090 (UDP-Glycosyltransferase superfamily protein)
- AT5G55450 (Bifunctional inhibitor/lipid-transfer protein/seed storage 2S albumin superfamily protein)
- TRX5 (thioredoxin H-type 5)
- AT4G33040 (Thioredoxin superfamily protein)
- AT5G18130 (uncharacterized protein)
- AT4G22870 (2-oxoglutarate (2OG) and Fe(II)-dependent oxygenase superfamily protein)
- UF3GT (UDP-glucose:flavonoid 3-o-glucosyltransferase)
- AT1G67360 (Rubber elongation factor protein (REF))
- GAMMA-VPE (gamma vacuolar processing enzyme)
- AHP4 (HPT phosphotransmitter 4)

Authors: Liming Lai and Xijin Ge
Collection: Literature
